Category: receptor
Organism: Homo sapiens
Source: iTALK, mainclass

Members (699):
1. ABCA1, ACKR1, ACKR2, ACKR3, ACKR4, ACVR1, ACVR1B, ACVR1C, ACVR2A, ACVR2B, ACVRL1, ADCY1, ADCY7, ADCY8, ADCY9, ADCYAP1R1, ADGRB2, ADGRE2, ADGRE5, ADGRG1, ADGRL1, ADGRL2, ADGRL4, ADIPOR1, ADIPOR2, ADORA1, ADORA2B, ADRA2A, ADRA2B, ADRB2, ADRB3, AGR2, AGTR1, AGTR2, ALK, ALOX5, AMFR, AMHR2, APCDD1, APLNR, APLP2, AQP1, AQP6, ART1, ASGR1, ASGR2, ASIC3, ATP1A3, ATP6AP2, ATRN
2. AVPR1A, AVPR1B, AVPR2, AXL, BAMBI, BCAM, BDKRB1, BDKRB2, BEX3, BMPR1A, BMPR1B, BMPR2, BOC, BRS3, BTLA, C3AR1, C5AR1, C5AR2, CACHD1, CACNA1C, CALCR, CALCRL, CANX, CATSPER1, CAV1, CCKAR, CCKBR, CCR1, CCR10, CCR2, CCR3, CCR4, CCR5, CCR6, CCR7, CCR8, CCR9, CCRL2, CD109, CD151, CD177, CD180, CD19, CD1A, CD1B, CD247, CD27, CD28, CD36, CD3D
3. CD3G, CD4, CD40, CD44, CD46, CD47, CD48, CD5, CD53, CD63, CD72, CD74, CD79A, CD81, CD82, CD9, CD93, CDH10, CDH19, CDH2, CDH5, CDH6, CDH7, CDON, CELSR1, CFTR, CHRM1, CHRM3, CHRNA4, CLDN2, CLDN4, CLEC10A, CLEC2B, CLEC4M, CMKLR1, CMKLR2, CNGA2, CNR1, CNTFR, CNTN1, CNTNAP1, CNTNAP2, COL13A1, COL17A1, CR1, CRHR1, CRHR2, CRLF1, CSF1R, CSF2RA
4. CSF2RB, CSF3R, CSPG4, CTLA4, CX3CR1, CXCR1, CXCR2, CXCR3, CXCR4, CXCR5, CXCR6, DCBLD2, DCC, DCHS1, DDR1, DDR2, DLK2, DPP4, DRD2, DRD4, DYSF, EDA2R, EDAR, EDNRA, EDNRB, EGFR, ENG, EPHA1, EPHA2, EPHA3, EPHA4, EPHA5, EPHA6, EPHA7, EPHA8, EPHB1, EPHB2, EPHB3, EPHB4, EPHB6, EPOR, ERAP1, ERBB2, ERBB3, ERBB4, ERG28, ESAM, F11R, F2R, F2RL1
5. F2RL2, F2RL3, F3, FAP, FAS, FCER1A, FCGR1A, FGFR1, FGFR2, FGFR3, FGFR4, FGFRL1, FLT1, FLT3, FLT4, FPR1, FPR2, FPR3, FSHR, FXYD6, FZD1, FZD10, FZD2, FZD3, FZD4, FZD5, FZD6, FZD7, FZD8, FZD9, GABBR2, GALR1, GALR2, GALR3, GCGR, GFRA1, GFRA2, GFRA3, GFRA4, GHR, GHRHR, GHSR, GIPR, GJB2, GLP1R, GLP2R, GNRHR, GP1BA, GP1BB, GP6
6. GP9, GPC1, GPC2, GPC4, GPC5, GPIHBP1, GPR135, GPR151, GPR162, GPR182, GPR37, GPR37L1, GPR39, GPR75, GRIN2C, GRIN2D, GRM1, GRM3, GRM4, GRM5, GRM7, GRPR, GUCY2C, GUCY2D, GYPE, HAVCR2, HCRTR1, HCRTR2, HFE, HHIP, HJV, HLA-F, HMMR, HRH1, HRH2, HRH3, HRH4, HTR1A, HTR1B, HTR1D, HTR1E, HTR1F, HTR2A, HTR2B, HTR2C, HTR4, HTR5A, HTR6, HTR7, ICOS
7. IFITM1, IFNAR1, IFNAR2, IFNGR1, IFNGR2, IFNLR1, IGF1R, IGF2R, IGFLR1, IL10RA, IL10RB, IL11RA, IL12RB1, IL12RB2, IL13RA1, IL13RA2, IL15RA, IL17RA, IL17RB, IL17RC, IL18R1, IL18RAP, IL1R1, IL1R2, IL1RAP, IL1RAPL1, IL1RL2, IL20RA, IL20RB, IL21R, IL22RA1, IL22RA2, IL23R, IL27RA, IL2RA, IL2RB, IL2RG, IL31RA, IL3RA, IL4R, IL5RA, IL6R, IL6ST, IL7R, IL9R, INSR, ITGA1, ITGA10, ITGA11, ITGA2
8. ITGA2B, ITGA3, ITGA4, ITGA5, ITGA6, ITGA7, ITGA8, ITGA9, ITGAD, ITGAE, ITGAL, ITGAM, ITGAV, ITGAX, ITGB1, ITGB2, ITGB3, ITGB4, ITGB5, ITGB6, ITGB7, ITGB8, JMJD6, KCNA3, KCND1, KCND2, KCNJ10, KCNJ15, KCNJ4, KCNN4, KCNQ1, KCNQ3, KCNQ5, KDR, KEL, KIDINS220, KIR2DL1, KIR2DL3, KIR2DL4, KIR2DS4, KIR3DL1, KIR3DL2, KISS1R, KIT, KLB, KLRC1, KLRC2, KLRD1, KLRG1, KLRK1
9. KREMEN1, KREMEN2, LAMP1, LDLR, LEPR, LGR4, LGR5, LGR6, LHCGR, LIFR, LILRA3, LILRB1, LILRB2, LINGO1, LMBR1L, LPAR1, LPAR2, LPAR3, LPAR4, LRP1, LRP11, LRP2, LRP4, LRP5, LRP6, LRP8, LRRC4, LRRC4C, LSR, LTBR, LY6G6C, LY96, LYVE1, MAG, MAGED1, MARCO, MAS1, MC1R, MC2R, MC3R, MC4R, MC5R, MCAM, MCHR1, MCHR2, MERTK, MET, MFRP, MGRN1, MIP
10. MLNR, MMP24, MOG, MPL, MRC2, MRGPRX1, MRGPRX2, MST1R, MTNR1A, MTNR1B, MUSK, MYLK, MYLK2, NCR3, NCSTN, NECTIN1, NECTIN2, NECTIN3, NECTIN4, NEO1, NGFR, NMBR, NMUR1, NMUR2, NOTCH1, NOTCH2, NOTCH3, NOTCH4, NPBWR1, NPBWR2, NPFFR1, NPFFR2, NPR1, NPR2, NPR3, NPSR1, NPTN, NPY1R, NPY2R, NPY4R, NPY5R, NRCAM, NRP1, NRP2, NRSN1, NRXN1, NRXN2, NRXN3, NT5E, NTRK1
11. NTRK2, NTRK3, NTSR1, NTSR2, OCLN, OGFR, OLR1, OPRD1, OPRK1, OPRL1, OPRM1, OR1E1, OR1G1, ORAI2, OSMR, OXTR, P2RX7, P2RY12, P2RY14, PDCD1, PDE1A, PDE1B, PDE1C, PDGFRA, PDGFRB, PECAM1, PGAP6, PGRMC1, PHEX, PLA2R1, PLAUR, PLD2, PLGRKT, PLPP6, PLSCR4, PLXNA1, PLXNA2, PLXNA3, PLXNA4, PLXNB1, PLXNB2, PLXNB3, PLXNC1, PLXND1, PRLHR, PRLR, PROCR, PROKR1, PROKR2, PTCH1
12. PTCH2, PTGDR, PTGDR2, PTGIR, PTH1R, PTH2R, PTPRA, PTPRB, PTPRD, PTPRF, PTPRG, PTPRM, PTPRS, PTPRU, PTPRZ1, PVR, QRFPR, RAMP1, RAMP2, RAMP3, RET, RHAG, RHBDL2, ROBO1, ROBO2, ROBO3, ROBO4, ROR1, ROR2, RPSA, RTN4R, RTN4RL1, RXFP1, RXFP2, RXFP3, RXFP4, RYK, S1PR1, S1PR3, S1PR4, S1PR5, SCARB1, SCARF1, SCN10A, SCN4A, SCN5A, SCN8A, SCTR, SDC1, SDC2
13. SDC3, SDC4, SELE, SELL, SELP, SIGLEC10, SIRPA, SIRPB1, SIRPG, SLC16A2, SLC16A4, SLC17A7, SLC18A2, SLC18A3, SLC2A2, SLC37A1, SLC40A1, SLC44A5, SLC45A3, SLC5A11, SLC9C2, SMO, SORCS3, SORL1, SORT1, SSTR1, SSTR2, SSTR3, SSTR4, SSTR5, ST14, STRA6, TACR1, TACR2, TACR3, TBXA2R, TEK, TFR2, TFRC, TGFBR1, TGFBR2, TGFBR3, THBD, TIE1, TLR1, TLR2, TLR4, TLR5, TLR6, TLR7
14. TLR9, TMEM222, TMEM67, TMIGD2, TMPRSS6, TNFRSF10A, TNFRSF10B, TNFRSF10C, TNFRSF10D, TNFRSF11A, TNFRSF11B, TNFRSF12A, TNFRSF13B, TNFRSF13C, TNFRSF14, TNFRSF17, TNFRSF18, TNFRSF19, TNFRSF1A, TNFRSF1B, TNFRSF21, TNFRSF25, TNFRSF4, TNFRSF6B, TNFRSF8, TNFRSF9, TNFSF4, TRAF2, TRAF3, TREM2, TRHR, TRPC3, TRPC5, TSHR, TSPAN1, TYRO3, TYROBP, UNC5A, UNC5B, UNC5C, UNC5D, UTS2R, VANGL1, VIPR1, VIPR2, VLDLR, VTCN1, XCR1, ZNRF3